gamma-Bisabolene (cpd17147) in ModelSEED biochemistry

formula C15H24, charge 0; SMILES CC(C)=CCC/C(C)=C1\CC=C(C)CC1; InChIKey XBGUIVFBMBVUEG-CCEZHUSRSA-N

Synonyms: (1Z)-bisabola-1(10),4,7(11)-triene; (4Z)-4-(1,5-dimethylhex-4-en-1-ylidene)-1-methylcyclohexene; (Z) gamma-bisabolene; (Z)-gamma-Bisabolene; (Z)-gamma-bisabolene

KEGG C16814; MetaCyc CPD-10758; ChEBI 49238

Formed in:
- Farnesyldiphosphate => PPi + gamma-Bisabolene (rxn16462, EC 4.2.3.40)
- (2Z,6Z)-Farnesyl diphosphate => PPi + gamma-Bisabolene (rxn56599)